Pathway figure: Science for implementation: the roles, experiences, and perceptions of practitioners involved in the Intergovernmental Panel on Climate Change
Paper: Science for implementation: the roles, experiences, and perceptions of practitioners involved in the Intergovernmental Panel on Climate Change. M. A. North, et al. 2022;1(1):25. PMC9510420, F1

Caption: Decision pathway for determining which authors from the Fifth Assessment Cycle (AR5) of the Intergovernmental Panel on Climate Change were contacted about their experience as practitioners. The institutions listed as “focused on knowledge application” correspond with examples listed by Viner and Howarth () (“professionals such as policymakers, decision-makers, engineers, and investors”), with the five institutions listed as “industry” including multinational engineering corporations and reinsurance and energy companies
